Organism: Arabidopsis thaliana
Source: PlantRegMap

Targets (1):
- CBF2 (AT4G25470), C-repeat/DRE binding factor 2: FunTFBS, literature, motif, motif_CE, motif_DGF (seed coat)

Regulon: SR1 regulon
Regulator gene: AT2G22300, serine/threonine protein kinase 1
